Curated chemical-gene interactions, Comparative Toxicogenomics Database
Organism: Bubalus bubalis

The compound results in increased expression of mRNA:
- AHR, CYP1A1 (PMID 33563076)

Effects on cell and tissue processes:
- the compound results in decreased cellular metabolic process, in Granulosa Cells, Cells, Cultured (PMID 33563076)

Compound: Tetrachlorodibenzodioxin (MeSH D013749)
